Organism: Thermosynechococcus vestitus (strain NIES-2133 / IAM M-273 / BP-1)

Sub-pathway: L-threonine from L-aspartate
Step 4 of 5: Homoserine kinase, gene thrB (tlr1765), UniProt Q8DI27, EC 2.7.1.39
  L-homoserine + ATP = O-phospho-L-homoserine + ADP + H(+) [RHEA:13985]
  Location: Cytoplasm
  Evidence for the pathway: by sequence model

Pathway: L-threonine biosynthesis (amino-acid biosynthesis) in Thermosynechococcus vestitus (strain NIES-2133 / IAM M-273 / BP-1).
